SSH3 (slingshot homolog 3 (Drosophila))
Signalling relations curated in SPIKE. Organism: Homo sapiens.

- Upstream: ATM regulates (effect not stated) SSH3 by phosphorylation [Matsuoka 2007, PMID 17525332]
- Interacts with: CFL1 (IP) [PMID 16713569]